enabled by SNX4 Scer
GO-CAM causal activity model. Organism: Saccharomyces cerevisiae S288C.

Other statements:
- SNX4 (located in perinuclear region of cytoplasm (existence starts and ends during cellular response to nitrogen starvation)) [direct assay: PMID 33678121]

Gene products: SNX4